Reaction: S-adenosyl-L-homocysteine (MNXM1102167) + deoxyspectinabilin (MNXM746884) = S-adenosyl-L-methionine (MNXM1363767) + demethyldeoxyspectinabilin (MNXM746896)
Mass and charge balanced.

The same reaction in each source database:
- MetaCyc: S-adenosyl-L-methionine + demethyldeoxyspectinabilin => S-adenosyl-L-homocysteine + deoxyspectinabilin + H+
- Rhea: demethyldeoxyspectinabilin + S-adenosyl-L-methionine = deoxyspectinabilin + S-adenosyl-L-homocysteine

Names: demethylluteothin O-methyltransferase
EC numbers: 2.1.1.353 (demethylluteothin O-methyltransferase)
Source identifiers: MetaCyc RXN-20237, Rhea 59068
MetaNetX MNXR171244
